Organism: Chromohalobacter israelensis (strain ATCC BAA-138 / DSM 3043 / CIP 106854 / NCIMB 13768 / 1H11) (Chromohalobacter salexigens)

Sub-pathway: L-glutamate 5-semialdehyde from L-glutamate
Step 1 of 2: Glutamate 5-kinase, gene proB (Csal_0477), UniProt Q1R0B9, EC 2.7.2.11
  L-glutamate + ATP = L-glutamyl 5-phosphate + ADP [RHEA:14877]
  Location: Cytoplasm
  Function: Catalyzes the transfer of a phosphate group to glutamate to form L-glutamate 5-phosphate.
  Evidence for the pathway: by sequence model
Step 2 of 2: Gamma-glutamyl phosphate reductase, gene proA (Csal_1541), UniProt Q1QXB4, EC 1.2.1.41
  L-glutamate 5-semialdehyde + phosphate + NADP(+) = L-glutamyl 5-phosphate + NADPH + H(+) [RHEA:19541]
  Location: Cytoplasm
  Function: Catalyzes the NADPH-dependent reduction of L-glutamate 5-phosphate into L-glutamate 5-semialdehyde and phosphate. The product spontaneously undergoes cyclization to form 1-pyrroline-5-carboxylate.
  Evidence for the pathway: by sequence model

Pathway: L-proline biosynthesis (amino-acid biosynthesis) in Chromohalobacter israelensis (strain ATCC BAA-138 / DSM 3043 / CIP 106854 / NCIMB 13768 / 1H11) (Chromohalobacter salexigens).
